hsa-miR-4530
Mus musculus, miRTarBase

Content: experimentally tested microRNA to target interactions; genes are those of the organism named

Weak evidence from HITS-CLIP聽, PMID 24038734 (1):
- Dmpk (dystrophia myotonica-protein kinase)
